A human signalling or metabolic network element (an asterisk marks a variant)

[Definition]
RUBCNL -| RUBCN -| PI3KC3-C2

[Steps]
(1) RUBCNL inhibits RUBCN.
(2) RUBCN inhibits PI3KC3-C2 (BECN1+PIK3C3+PIK3R4+NRBF2+UVRAG).

[Genes]
* RUBCNL; rubicon like autophagy enhancer (GeneID 80183)
* RUBCN; rubicon autophagy regulator (GeneID 9711)
* BECN1; beclin 1 (GeneID 8678)
* PIK3C3; phosphatidylinositol 3-kinase catalytic subunit type 3 (GeneID 5289)
* PIK3R4; phosphoinositide-3-kinase regulatory subunit 4 (GeneID 30849)
* NRBF2; nuclear receptor binding factor 2 (GeneID 29982)
* UVRAG; UV radiation resistance associated (GeneID 7405)

The network described above: Autophagy-vesicle nucleation/elongation/maturation, PACER-RUBCN-PI3KC3-C2
KEGG network element N01718, Homo sapiens
Type: Reference

[Network maps]
* Autophagy (nt06532)

[Pathways]
* Autophagy - animal (hsa04140)

[References]
* Zhao YG et al. Machinery, regulation and pathophysiological implications of autophagosome maturation. Nat Rev Mol Cell Biol 22:733-750 (2021) doi:10.1038/s41580-021-00392-4
* Gillson J et al. Autophagy: A Key Player in Pancreatic Cancer Progression and a Potential Drug Target. Cancers (Basel) 14:3528 (2022) doi:10.3390/cancers14143528
* Dossou AS and Basu A. The Emerging Roles of mTORC1 in Macromanaging Autophagy. Cancers (Basel) 11:1422 (2019) doi:10.3390/cancers11101422
* Vitto VAM et al. Molecular Mechanisms of Autophagy in Cancer Development, Progression, and Therapy. Biomedicines 10:1596 (2022) doi:10.3390/biomedicines10071596
